Organism: Candida glabrata (strain ATCC 2001 / BCRC 20586 / JCM 3761 / NBRC 0622 / NRRL Y-65 / CBS 138) (Yeast) (Nakaseomyces glabratus)

Sub-pathway: L-tryptophan from chorismate
Step 3 of 5: N-(5'-phosphoribosyl)anthranilate isomerase, gene TRP1 (CAGL0C04092g), UniProt P50857, EC 5.3.1.24
  N-(5-phospho-beta-D-ribosyl)anthranilate = 1-(2-carboxyphenylamino)-1-deoxy-D-ribulose 5-phosphate [RHEA:21540]

Pathway: L-tryptophan biosynthesis (amino-acid biosynthesis) in Candida glabrata (strain ATCC 2001 / BCRC 20586 / JCM 3761 / NBRC 0622 / NRRL Y-65 / CBS 138) (Yeast) (Nakaseomyces glabratus).
